One subsystem of Imam2013 - Metabolic network in Rhodobacter sphaeroides (iRsp1140) (BioModels MODEL1304240000), a genome-scale metabolic model of Cereibacter sphaeroides: 2 reactions and 4 genes.

- (S)-3-Hydroxybutanoyl-CoA + NAD => Acetoacetyl-CoA + NADH + H in the cytosol. 3-hydroxybutyryl-CoA dehydrogenase, encoded by RSP_1687 or RSP_2196.
- (R)-3-Hydroxybutanoyl-CoA <=> Poly-beta-hydroxybutyrate + CoA in the cytosol. poly-beta-hydroxybutyrate polymerase, encoded by RSP_0382 or RSP_1257.

Genes: RSP_1687, RSP_2196, RSP_0382, RSP_1257

Subsystem: PHB Synthesis